SRFBP1 (Homo sapiens): relations recorded in Comparative Toxicogenomics Database
Pathway Commons computed the links between genes from records about chemicals. Many just mean that two genes share a chemical or a treatment in the cited papers.

SRFBP1 has its state changed by AQP7 [PMID 11972053, 32406909]; AQP9 [PMID 11972053, 19341753, 32406909]; AS3MT [PMID 28537708, 32406909]; CTSL [PMID 23968587, 32406909]; GSTO1 [PMID 16930657, 32406909]; PNP [PMID 12928150, 19248796, 32406909]; SLCO1B1 [PMID 16479312, 32406909].
SRFBP1 is affected by 17beta-estradiol [PMID 31614463]; 2,3,7,8-tetrachlorodibenzodioxine [PMID 21570461, 21632981, 22574217]; FR900359 [PMID 37730182]; N(alpha)-methyl-L-tryptophan [PMID 31054353]; T-2 toxin [PMID 31863870]; aflatoxin M1 [PMID 30928695]; aristolochic acid A [PMID 33212167]; arsenite(3-) [PMID 32406909]; benzo[a]pyrene diol epoxide I [PMID 20382639]; cadmium dichloride [PMID 24527689, 26472689]; caffeine [PMID 35688186]; cisplatin [PMID 27392435]; cyclosporin A [PMID 25562108]; cylindrospermopsin [PMID 24921660]; deoxynivalenol [PMID 31863870, 35307453]; dicrotophos [PMID 28302478]; hydrogen peroxide [PMID 20044591]; leflunomide [PMID 28988120]; phenobarbital [PMID 19159669]; ribonucleotide; sodium arsenite [PMID 33939924]; sunitinib [PMID 31533062]; valproic acid [PMID 23179753].
SRFBP1 is in a complex with CAPRIN1; G3BP1.